UDP-N-acetyl-alpha-D-glucosamine biosynthesis in Rhodopseudomonas palustris (strain TIE-1)

Class: Nucleotide-sugar biosynthesis

Sub-pathway: N-acetyl-alpha-D-glucosamine 1-phosphate from alpha-D-glucosamine 6-phosphate (route II)
Step 2 of 2: Bifunctional protein GlmU, gene glmU (Rpal_2933), UniProt B3QIT8, EC 2.7.7.23, 2.3.1.157
  alpha-D-glucosamine 1-phosphate + acetyl-CoA = N-acetyl-alpha-D-glucosamine 1-phosphate + CoA + H(+) [RHEA:13725]
  N-acetyl-alpha-D-glucosamine 1-phosphate + UTP + H(+) = UDP-N-acetyl-alpha-D-glucosamine + diphosphate [RHEA:13509]
  Cofactors: Mg(2+)
  Location: Cytoplasm
  Function: Catalyzes the last two sequential reactions in the de novo biosynthetic pathway for UDP-N-acetylglucosamine (UDP-GlcNAc). The C-terminal domain catalyzes the transfer of acetyl group from acetyl coenzyme A to glucosamine-1-phosphate (GlcN-1-P) to produce N-acetylglucosamine-1-phosphate (GlcNAc-1-P), which is converted into UDP-GlcNAc by the transfer of uridine 5-monophosphate (from uridine 5-triphosphate), a reaction catalyzed by the N-terminal domain.
  Evidence for the pathway: by sequence model

Sub-pathway: UDP-N-acetyl-alpha-D-glucosamine from N-acetyl-alpha-D-glucosamine 1-phosphate
Step 1 of 1: Bifunctional protein GlmU, gene glmU (Rpal_2933), UniProt B3QIT8, EC 2.7.7.23, 2.3.1.157
  alpha-D-glucosamine 1-phosphate + acetyl-CoA = N-acetyl-alpha-D-glucosamine 1-phosphate + CoA + H(+) [RHEA:13725]
  N-acetyl-alpha-D-glucosamine 1-phosphate + UTP + H(+) = UDP-N-acetyl-alpha-D-glucosamine + diphosphate [RHEA:13509]
  Cofactors: Mg(2+)
  Location: Cytoplasm
  Evidence for the pathway: by sequence model
